A compound

Properties:
* Formula: C6H4Cl2O4
* Exact mass: 209.9487
* Mol weight: 211.00

Reactions:
* 2,4-Dichloro-2,5-dihydro-5-oxofuran-2-acetate <=> this compound (R04345, EC 5.5.1.11)
* this compound <=> trans-2-Chloro-4-carboxymethylenebut-2-en-1,4-olide + Hydrochloric acid (R05393, EC 5.5.1.11)
* 3,5-Dichlorocatechol + Oxygen <=> this compound (R05407, EC 1.13.11.-)

Pathways:
* Chlorocyclohexane and chlorobenzene degradation (map00361)
* Microbial metabolism in diverse environments (map01120)

Classification:
* Lipids > FA  Fatty acyls > FA01 Fatty Acids and Conjugates > FA0109 Halogenated fatty acids

This compound is 2,4-Dichloro-cis,cis-muconate.
KEGG compound C03918
Also called: 2,4-Dichloro-cis,cis-muconic acid

Cross-references:
* CAS: 72945-11-0
* PubChem: 6647
* ChEBI: 17365
* LIPIDMAPS: LMFA01090151
* J-GLOBAL: J1.613.603D J1.847.115I
